Organism: Homo sapiens
Source: HGNC, mainclass

Members (4):
1. ADGRL1, ADGRL2, ADGRL3, ADGRL4

Category: Adhesion G protein-coupled receptors, subfamily L